Reaction: Deamino-alpha-keto-demethylphosphinothricin <=> Demethylphosphinothricin
KEGG reaction R08877

Equation:
Deamino-alpha-keto-demethylphosphinothricin <=> Demethylphosphinothricin

Compounds:
- Deamino-alpha-keto-demethylphosphinothricin (C17948, C4H7O5P)
- Demethylphosphinothricin (C17962, C4H10NO4P)

Substrate-product pairs:
- Deamino-alpha-keto-demethylphosphinothricin / Demethylphosphinothricin (RC00006)

Pathways:
- Phosphonate and phosphinate metabolism (map00440)
- Biosynthesis of secondary metabolites (map01110)

Comment:
- aminotransferase
